EC 2.8.3.23: caffeate CoA-transferase (BRENDA)

Protein in Acetobacterium woodii: carA (F1CYZ5) [Hess 2013, Hess 2011]
Reaction and mechanism in Acetobacterium woodii: 3-(3,4-dihydroxyphenyl)propanoyl-CoA + (2E)-3-(3,4-dihydroxyphenyl)prop-2-enoate = 3-(3,4-dihydroxyphenyl)propanoate + (2E)-3-(3,4-dihydroxyphenyl)prop-2-enoyl-CoA (the enzyme uses a ping-pong mechanism for CoA transfer, it has two catalytic domains on one polypeptide chain. (2E)-3-(3,4-dihydroxyphenyl)prop-2-enoate = caffeate. 3,4-dihydroxyphenylpropanoate = hydrocaffeate) [Hess 2013]
Natural substrates and products in Acetobacterium woodii: 3,4-dihydroxyphenylpropanoyl-CoA + (2E)-3-(3,4-dihydroxyphenyl)prop-2-enoate -> 3,4-dihydroxyphenylpropanoate + (2E)-3-(3,4-dihydroxyphenyl)prop-2-enoyl-CoA (the enzyme catalyzes an energy-saving CoA loop for caffeate activation. 3-(3,4-dihydroxyphenyl)acrylate i.e. caffeate) [Hess 2013]
Substrates and products in Acetobacterium woodii: 3,4-dihydroxyphenylpropanoyl-CoA + (2E)-3-(3,4-dihydroxyphenyl)prop-2-enoate -> 3,4-dihydroxyphenylpropanoate + (2E)-3-(3,4-dihydroxyphenyl)prop-2-enoyl-CoA (84% compared to the activity with 4-coumarate. (2E)-3-(3,4-dihydroxyphenyl)prop-2-enoate i.e. caffeate. 3,4-dihydroxyphenylpropanoate i.e. hydrocaffeate) [Hess 2013]; 3,4-dihydroxyphenylpropanoyl-CoA + 4-coumarate -> 3,4-dihydroxyphenylpropanoate + 4-coumaroyl-CoA (3,4-dihydroxyphenylpropanoyl-CoA i.e. hydrocaffeoyl-CoA) [Hess 2013]; 3,4-dihydroxyphenylpropanoyl-CoA + ferulate -> 3,4-dihydroxyphenylpropanoate + feruloyl-CoA (86% compared to the activity with 4-coumarate) [Hess 2013]; no activity with cinnamate, sinapate, or 4-hydroxybenzoate as a CoA acceptor. Neither acetyl-CoA nor butanoyl-CoA serve as the CoA donor for the enzyme [Hess 2013]
KM in Acetobacterium woodii: 0.008 mM for 3,4-dihydroxyphenylpropanoyl-CoA (pH 7.5, 40°C) [Hess 2013]; 0.075 mM for (2E)-3-(3,4-dihydroxyphenyl)prop-2-enoate (pH 7.5, 40°C) [Hess 2013]
kcat in Acetobacterium woodii: 0.008 s-1 for 3,4-dihydroxyphenylpropanoyl-CoA (pH 7.5, 40°C) [Hess 2013]
Function in Acetobacterium woodii: physiological function (coenzyme A transferase CarA, acyl-CoA synthetase CarB, and acyl-CoA dehydrogenase CarC are part of the caffeate respiration pathway) [Hess 2011]
Expression in Acetobacterium woodii: there is no induction by p-hydroxybenzoate or syringate [Hess 2011]; up-regulated (expression of the car operon is induced by caffeate, p-coumarate, ferulate, and cinnamate and also by sinapate) [Hess 2011]
Localisation in Acetobacterium woodii: soluble [Hess 2011]
Subunits in Acetobacterium woodii: homodimer (2 * 60000, SDS-PAGE) [Hess 2013]; x * 57700, calculated [Hess 2011]
Molecular weight in Acetobacterium woodii: 60000 Da (2 * 60000, SDS-PAGE) [Hess 2013]; 130000 Da (gel filtration) [Hess 2013]; 57700 Da (x * 57700, calculated) [Hess 2011]
pH optimum in Acetobacterium woodii: 7.5 (assay at) [Hess 2013]
Temperature optimum in Acetobacterium woodii: 40 °C (assay at) [Hess 2013]
Cloning in Acetobacterium woodii: overproduction in Escherichia coli [Hess 2013]
Names used in Acetobacterium woodii: CarA [Hess 2013, Hess 2011]; YdiF [Hess 2011]

References:
[Hess 2013] Hess, V.; Gonzalez, J.M.; Parthasarathy, A.; Buckel, W.; Müller, V. Caffeate respiration in the acetogenic bacterium Acetobacterium woodii: a coenzyme A loop saves energy for caffeate activation (2013), Appl. Environ. Microbiol., 79, 1942-1947.
[Hess 2011] Hess, V.; Vitt, S.; Müller, V. A caffeyl-coenzyme A synthetase initiates caffeate activation prior to caffeate reduction in the acetogenic bacterium Acetobacterium woodii (2011), J. Bacteriol., 193, 971-978.